a [hydroxymethylbilane synthase] ES4 intermediate (cpd45342) in ModelSEED biochemistry

formula C63H60N7O25R2S, charge -11; SMILES *[NH2+][C@@H](CSCc1[nH]c(Cc2[nH]c(Cc3[nH]c(Cc4[nH]c(Cc5[nH]c(Cc6[nH]cc(CCC(=O)[O-])c6CC(=O)[O-])c(CCC(=O)[O-])c5CC(=O)[O-])c(CCC(=O)[O-])c4CC(=O)[O-])c(CCC(=O)[O-])c3CC(=O)[O-])c(CCC(=O)[O-])c2CC(=O)[O-])c(CCC(=O)[O-])c1CC(=O)[O-])C(*)=O

MetaCyc Hydroxymethylbilane-Synthase-ES4

Formed in:
- Porphobilinogen + a [hydroxymethylbilane synthase] ES3 intermediate <=> NH3 + a [hydroxymethylbilane synthase] ES4 intermediate (rxn59872)
Consumed in:
- H2O + a [hydroxymethylbilane synthase] ES4 intermediate <=> Hydroxymethylbilane + a holo-[hydroxymethylbilane synthase] (rxn60644)